NCBP2 (nuclear cap binding protein subunit 2, 20kDa)
Signalling relations curated in SPIKE. Organism: Homo sapiens.

Member of: Cap Binding Complex (CBC) (complex)
Upstream: ATM regulates (effect not stated) NCBP2 by phosphorylation [Matsuoka 2007, PMID 17525332]
Interacts with: EIF4G1 (Y2H) [PMID 17145710]; IKBKE (Y2H) [PMID 17145710, 17353931]; HNRNPF (IP) [PMID 16713569]; SF3A2 [PMID 17332742]; NCBP1 (IP) [PMID 12374755, 16189514]; CPSF6 (IP) [PMID 16713569]